Organism: Homo sapiens
Source: OmniPath, functional category of intercellular communication
Parent category: cell surface peptidase

Members (5):
1. ANPEP, ENPEP, LNPEP, LVRN, TRHDE

Category: m1 metallopeptidase